Equation: 2 oxidized [azurin] + a primary alcohol = 2 reduced [azurin] + an aldehyde + 2 H(+)
Left side:
- 2 x oxidized [azurin]: GENERIC:11034; reactive part Cu(2+) (CHEBI:29036)
- a primary alcohol [primary alcohol]: CHEBI:15734; formula CH3OR, charge 0; SMILES *CO
Right side:
- 2 x reduced [azurin]: GENERIC:11035; reactive part Cu(+) (CHEBI:49552)
- 2 x H(+) [hydron]: CHEBI:15378; formula H, charge 1; SMILES [H+]
- an aldehyde [aldehyde]: CHEBI:17478; formula CHOR, charge 0; SMILES *C=O
Reaction SMILES (left to right): [Cu+2].[Cu+2].*C([H])([H])O>>[Cu+].[Cu+].*C([H])=O.[H+].[H+]
Status: approved, chemically balanced.
Specific form of: a primary alcohol + A = an aldehyde + AH2 (RHEA:14685)

Enzymes curated in Swiss-Prot (3 proteins, 2 organisms):
- Comamonas testosteroni (Pseudomonas testosteroni): qheDH (Q46444; experimental; PMID:3521592)
- Pseudomonas putida (Arthrobacter siderocapsulatus): qgdA (Q4W6G0; experimental; PMID:16061256, PMID:7730276); qbdA (Q8GR64; experimental; PMID:10320337, PMID:16061256, PMID:7730276)

Literature: PMID:11714714, PMID:12057198, PMID:7626615, PMID:7730276, PMID:10320337, PMID:3521592

Enzyme classification: EC 1.1.9.1, alcohol dehydrogenase (azurin)
Gene Ontology function: GO:0047645 alkan-1-ol dehydrogenase (acceptor) activity
Cross-references: KEGG R09480; MetaCyc RXN-11335
Rhea entry RHEA:51148.
